MNXR195236: protoporphyrinogen IX dehydrogenase (quinone)

Reaction: protoporphyrin IX = 3 menadione + protoporphyrinogen IX + 3 menadiol
Not balanced or not checked.
Compounds:
- protoporphyrin IX (MNXM1364476; chebi:57306), C34H32N4O4, charge -2, SMILES C=CC1=C(C)C2=N/C1=C\C1=C(C)C(CCC(=O)[O-])=C(/C=C3\N=C(/C=C4\N/C(=C\2)C(C=C)=C4C)C(C)=C3CCC(=O)[O-])N1
- menadione (MNXM2397; chebi:28869), C11H8O2, charge 0, SMILES CC1=CC(=O)C2=CC=CC=C2C1=O
- protoporphyrinogen IX (MNXM351; chebi:57307), C34H38N4O4, charge -2, SMILES C=CC1=C2CC3=C(C)C(C=C)=C(CC4=C(C)C(CCC(=O)[O-])=C(CC5=C(CCC(=O)[O-])C(C)=C(CC(=C1C)N2)N5)N4)N3
- menadiol (MNXM3658; chebi:6746), C11H10O2, charge 0, SMILES CC1=CC(O)=C2C=CC=CC2=C1O
EC numbers: 1.3.5.3 (protoporphyrinogen IX dehydrogenase (quinone))

The same reaction in each source database:
- SABIO-RK 15861: Protoporphyrinogen IX + 3 Menadione + 3 Menadiol = Protoporphyrin
